# HTR3A+HTR3B+HTR3C+HTR3D+HTR3E
Organism: Homo sapiens
Identifier: complex of A5X5Y0_O95264_P46098_Q70Z44_Q8WXA8

Regulation collected from pathway and interaction resources:
1. SLC18A1+TPH1 complex acts on HTR3A+HTR3B+HTR3C+HTR3D+HTR3E [CellChatDB; PMID 23328530]
2. SLC18A1+TPH2 complex acts on HTR3A+HTR3B+HTR3C+HTR3D+HTR3E [CellChatDB; PMID 23328530]
3. SLC18A2+TPH1 complex acts on HTR3A+HTR3B+HTR3C+HTR3D+HTR3E [CellChatDB; PMID 23328530]
4. SLC18A2+TPH2 complex acts on HTR3A+HTR3B+HTR3C+HTR3D+HTR3E [CellChatDB; PMID 23328530]
5. SLC6A4+TPH1 complex acts on HTR3A+HTR3B+HTR3C+HTR3D+HTR3E [CellChatDB; PMID 23328530]
6. SLC6A4+TPH2 complex acts on HTR3A+HTR3B+HTR3C+HTR3D+HTR3E [CellChatDB; PMID 23328530]

Intercellular roles and location: cell surface, ion channel, plasma membrane, receptor, transmembrane, transporter